Compound: N-Acetyl-L-2-amino-6-oxopimelate
KEGG compound C05539
Also called: L-2-Acetamido-6-oxoheptanedioate; L-2-Acetamido-6-oxopimelate

## Properties
- Formula: C9H13NO6
- Exact mass: 231.0743
- Mol weight: 231.20

## Reactions
- 2,3,4,5-Tetrahydrodipicolinate + Acetyl-CoA + H2O <=> N-Acetyl-L-2-amino-6-oxopimelate + CoA (R04364, EC 2.3.1.89, 2.3.1.-)
- N6-Acetyl-LL-2,6-diaminoheptanedioate + 2-Oxoglutarate <=> N-Acetyl-L-2-amino-6-oxopimelate + L-Glutamate (R04467, EC 2.6.1.-)
- N-Acetyl-L-2-amino-6-oxopimelate <=> C20911 (R10884)

## Pathways
- Monobactam biosynthesis (map00261)
- Lysine biosynthesis (map00300)
- Metabolic pathways (map01100)
- Biosynthesis of secondary metabolites (map01110)
- Biosynthesis of amino acids (map01230)

## Modules
- Lysine biosynthesis, acetyl-DAP pathway, aspartate => lysine (M00525)

## Cross-references
- PubChem: 7878
- ChEBI: 17355
- J-GLOBAL: J788.070G
